# Naproxen Action Pathway (SMP0000120, PW000264)

Organism: Homo sapiens
Category: Metabolite Pathway / Drug Action

## Summary
Naproxen (also named Aleve and Naprosyn) is a nonsteroidal anti-inflammatory drug (NSAID). It can be used to relieve pain (analgesic) and reduce fever (antipyretic). Naproxen is also a type of ophthalmic anti-inflammatory medicines. Naproxen can block prostaglandin synthesis by the action of inhibition of prostaglandin G/H synthase 1 and 2. Prostaglandin G/H synthase 1 and 2 catalyze the arachidonic acid to prostaglandin G2, and also catalyze prostaglandin G2 to prostaglandin H2 in the metabolism pathway. Since prostaglandin is the messenger molecules in the process of inflammation; hence, inhibition of prostaglandin synthesis can reduce the pain and inflammation.

## Reactions
1. PC(14:0/20:4(5Z,8Z,11Z,14Z)) + Water <=> LysoPC(14:0/0:0) + Arachidonic acid; catalysed by Cytosolic phospholipase A2 beta (PLA2G4B); EC 3.1.1.4; in Cytoplasm
2. Arachidonic acid + Oxygen + NADPH => Water + NADP + 20-Hydroxyeicosatetraenoic acid; catalysed by Leukotriene-B(4) omega-hydroxylase 2 (CYP4F3); in Endoplasmic Reticulum
3. Oxygen + Arachidonic acid => 12(S)-HPETE; catalysed by Arachidonate 12-lipoxygenase, 12S-type (ALOX12); in Cytoplasm
4. 12(S)-HPETE => 12(S)-HETE; spontaneous; in Endoplasmic Reticulum
5. 12(S)-HPETE => 12-KETE; spontaneous; in Endoplasmic Reticulum
6. Oxygen + Arachidonic acid => 15(S)-HPETE; catalysed by Arachidonate 15-lipoxygenase (ALOX15); in Cytoplasm
7. 15(S)-HPETE => 5,6-Epoxytetraene; spontaneous; in Endoplasmic Reticulum
8. 5,6-Epoxytetraene => Leukotriene A4; spontaneous; in Endoplasmic Reticulum
9. Water + Leukotriene A4 => Leukotriene B4; catalysed by Leukotriene A-4 hydrolase (LTA4H); EC 3.3.2.6; in Cytoplasm
10. Oxygen + NADPH + Leukotriene B4 => Water + 20-Hydroxy-leukotriene B4 + NADP; catalysed by Leukotriene-B(4) omega-hydroxylase 1 (CYP4F2); in Endoplasmic Reticulum Membrane
11. 20-Hydroxy-leukotriene B4 => 20-Carboxy-leukotriene B4; spontaneous; in Endoplasmic Reticulum
12. Leukotriene B4 => 12-Keto-leukotriene B4; spontaneous; in Endoplasmic Reticulum Membrane
13. Leukotriene A4 + Glutathione => Leukotriene C4; catalysed by Leukotriene C4 synthase (LTC4S); EC 4.4.1.20; in Endoplasmic Reticulum Membrane
14. Water + Leukotriene C4 => Leukotriene D4 + L-Glutamic acid; catalysed by Gamma-glutamyltranspeptidase 1 (GGT1); in Cytoplasm
15. 15(S)-HPETE + 2 Glutathione => Water + Oxidized glutathione + 15(S)-HETE; catalysed by Glutathione peroxidase 1 (GPX1); EC 1.11.1.9; in Cytoplasm
16. 15(S)-HPETE + Oxygen => Water + 15H-11,12-EETA; catalysed by Cytochrome P450 2C8 (CYP2C8); EC 1.14.14.1; in Endoplasmic Reticulum Membrane
17. Oxygen + 15H-11,12-EETA => Water + 11,12,15-THETA; catalysed by Cytochrome P450 2C8 (CYP2C8); EC 1.14.14.1; in Endoplasmic Reticulum Membrane
18. 15(S)-HPETE + Oxygen => Water + 11H-14,15-EETA; catalysed by Cytochrome P450 2C8 (CYP2C8); EC 1.14.14.1; in Endoplasmic Reticulum Membrane
19. Oxygen + 11H-14,15-EETA => Water + 11,14,15-THETA; catalysed by Cytochrome P450 2C8 (CYP2C8); EC 1.14.14.1; in Endoplasmic Reticulum Membrane
20. Oxygen + Arachidonic acid => 8(S)-HPETE; catalysed by Arachidonate 15-lipoxygenase B (ALOX15B); in Cytoplasm
21. 8(S)-HPETE => 8-HETE; spontaneous; in Endoplasmic Reticulum
22. Arachidonic acid + Oxygen => Water + 20-Hydroxyeicosatetraenoic acid; catalysed by Cytochrome P450 4F8 (CYP4F8) in Endoplasmic Reticulum, Cytochrome P450 2U1 (CYP2U1), Cytochrome P450 4A11 (CYP4A11); EC 1.14.15.3; in Endoplasmic Reticulum Membrane
23. Arachidonic acid => 8-Isoprostane; spontaneous; in Endoplasmic Reticulum
24. 8-Isoprostane => 2,3-Dinor-8iso prostaglandin F1α; spontaneous; in Endoplasmic Reticulum
25. 8-Isoprostane => 2,3-Dinor-8iso prostaglandin F2α; spontaneous; in Endoplasmic Reticulum
26. Oxygen + Arachidonic acid => Water + 5,6-Epoxy-8,11,14-eicosatrienoic acid; catalysed by Cytochrome P450 2B6 (CYP2B6); EC 1.14.13.-; in Endoplasmic Reticulum Membrane
27. Water + 5,6-Epoxy-8,11,14-eicosatrienoic acid => 5,6-DHET; catalysed by Epoxide hydratase 2 (EPHX2); in Cytoplasm
28. Oxygen + Arachidonic acid => Water + 8,9-Epoxyeicosatrienoic acid; catalysed by Cytochrome P450 2B6 (CYP2B6); EC 1.14.13.-; in Endoplasmic Reticulum Membrane
29. Water + 8,9-Epoxyeicosatrienoic acid => 8,9-DiHETrE; catalysed by Epoxide hydratase 2 (EPHX2); in Cytoplasm
30. Oxygen + Arachidonic acid => Water + 5-HPETE; catalysed by Arachidonate 5-lipoxygenase (ALOX5); EC 1.13.11.34; in Cytoplasm
31. 5-HPETE + 2 Glutathione => 5-HETE + Water + Oxidized glutathione; catalysed by Glutathione peroxidase 1 (GPX1); EC 1.11.1.9; in Cytoplasm
32. 5-HETE => 5-KETE; spontaneous; in Endoplasmic Reticulum
33. Oxygen + 5-HPETE => Water + Leukotriene A4; catalysed by Arachidonate 5-lipoxygenase (ALOX5); EC 1.13.11.34; in Cytoplasm
34. Oxygen + Arachidonic acid => 19(S)-HETE + Water; catalysed by Cytochrome P450 2U1 (CYP2U1), Cytochrome P450 2J2 (CYP2J2), Cytochrome P450 2E1 (CYP2E1); in Endoplasmic Reticulum Membrane
35. Oxygen + Arachidonic acid => 12(R)-HPETE; catalysed by Arachidonate 12-lipoxygenase, 12R-type (ALOX12B); EC 1.13.11.-; in Endoplasmic Reticulum Membrane
36. 12(R)-HPETE => 12(R)-HETE; spontaneous; in Endoplasmic Reticulum
37. Oxygen + Arachidonic acid => Water + 11,12-Epoxyeicosatrienoic acid; catalysed by Cytochrome P450 2B6 (CYP2B6); EC 1.14.13.-; in Endoplasmic Reticulum Membrane
38. 11,12-Epoxyeicosatrienoic acid + Water => 11,12-DiHETrE; catalysed by Epoxide hydratase 2 (EPHX2); in Cytoplasm
39. Oxygen + Arachidonic acid => Water + 16(R)-HETE; catalysed by Cytochrome P450 2C8 (CYP2C8); EC 1.14.14.1; in Endoplasmic Reticulum Membrane
40. Oxygen + Arachidonic acid => Water + 14,15-Epoxy-5,8,11-eicosatrienoic acid; catalysed by Cytochrome P450 2B6 (CYP2B6); EC 1.14.13.-; in Endoplasmic Reticulum Membrane
41. 14,15-Epoxy-5,8,11-eicosatrienoic acid + Water => 14,15-DiHETrE; catalysed by Epoxide hydratase 2 (EPHX2); in Cytoplasm
42. 2 Oxygen + Arachidonic acid => Prostaglandin G2; catalysed by Prostaglandin G/H synthase 2 (PTGS2), Prostaglandin G/H synthase 1 (PTGS1); EC 1.14.99.1; in Endoplasmic Reticulum Membrane
43. Prostaglandin G2 => Water + Prostaglandin H2; catalysed by Prostaglandin G/H synthase 2 (PTGS2), Prostaglandin G/H synthase 1 (PTGS1); EC 1.14.99.1; in Endoplasmic Reticulum Membrane
44. Prostaglandin H2 => Thromboxane A2; catalysed by Thromboxane-A synthase (TBXAS1); EC 5.3.99.5; in Endoplasmic Reticulum Membrane
45. Thromboxane A2 => Thromboxane B2; spontaneous; in Endoplasmic Reticulum
46. Thromboxane B2 => 11-Dehydro-thromboxane B2; spontaneous; in Endoplasmic Reticulum
47. Prostaglandin H2 => Prostaglandin I2; catalysed by Prostacyclin synthase (PTGIS); EC 5.3.99.4; in Endoplasmic Reticulum Membrane
48. Prostaglandin I2 => 6-Keto-prostaglandin F1a; spontaneous; in Endoplasmic Reticulum
49. 6-Keto-prostaglandin F1a => 6-Ketoprostaglandin E1; spontaneous; in Endoplasmic Reticulum
50. Prostaglandin H2 => Prostaglandin E2; catalysed by Prostaglandin E synthase (PTGES); EC 5.3.99.3; in Endoplasmic Reticulum Membrane
51. Prostaglandin E2 + NADPH => Prostaglandin F2a + NADP; catalysed by Carbonyl reductase [NADPH] 1 (CBR1); in Cytoplasm
52. Prostaglandin E2 => Prostaglandin A2; spontaneous; in Endoplasmic Reticulum
53. Prostaglandin A2 => Prostaglandin-c2; spontaneous; in Endoplasmic Reticulum
54. Prostaglandin-c2 => Prostaglandin B2; spontaneous; in Endoplasmic Reticulum
55. Prostaglandin H2 => Prostaglandin D2; catalysed by Prostaglandin-H2 D-isomerase (PTGDS); EC 5.3.99.2; in Cytoplasm
56. Prostaglandin D2 => Prostaglandin J2; spontaneous; in Endoplasmic Reticulum
57. Prostaglandin J2 => δ-12-Prostaglandin J2; spontaneous; in Endoplasmic Reticulum
58. δ-12-Prostaglandin J2 => 15-Deoxy-d-12,14-PGJ2; spontaneous; in Endoplasmic Reticulum
59. Prostaglandin D2 + NADPH => 11-Epi-PGF2a + NADP; catalysed by Aldo-keto reductase family 1 member C3 (AKR1C3); in Cytoplasm
60. Prostaglandin H2 => Prostaglandin F2a; catalysed by Prostamide/prostaglandin F synthase (PRXL2B); EC 1.11.1.20; in Cytoplasm

## Regulation
Inhibition (-): Naproxen inhibition of Prostaglandin G/H synthase 1; Prostaglandin G/H synthase 1 (PTGS1) [Endoplasmic Reticulum]; Naproxen [Endoplasmic Reticulum]
Inhibition (-): Prostaglandin G/H synthase 2 (PTGS2) [Endoplasmic Reticulum]; Naproxen inhibition of Prostaglandin G/H synthase 2; Naproxen [Endoplasmic Reticulum]

## Linked pathways
Naproxen inhibition of Prostaglandin G/H synthase 1; Naproxen inhibition of Prostaglandin G/H synthase 2

## Proteins
Cytochrome P450 4A11 (CYP4A11, Q02928); Aldo-keto reductase family 1 member C3 (AKR1C3, P42330); Leukotriene C4 synthase (LTC4S, Q16873); Glutathione peroxidase 1 (GPX1, P07203); Cytochrome P450 2U1 (CYP2U1, Q7Z449); Cytochrome P450 2E1 (CYP2E1, P05181); Cytochrome P450 2B6 (CYP2B6, P20813); Cytochrome P450 4F8 (CYP4F8, P98187); Cytochrome P450 2J2 (CYP2J2, P51589); Cytochrome P450 2C8 (CYP2C8, P10632); Prostaglandin-H2 D-isomerase (PTGDS, P41222); Thromboxane-A synthase (TBXAS1, P24557); Prostaglandin E synthase (PTGES, O14684); Carbonyl reductase [NADPH] 1 (CBR1, P16152); Cytosolic phospholipase A2 beta (PLA2G4B, P0C869); Prostacyclin synthase (PTGIS, Q16647); Bifunctional epoxide hydrolase 2 (EPHX2, P34913); Gamma-glutamyltranspeptidase 1 (GGT1, P19440); Leukotriene-B(4) omega-hydroxylase 2 (CYP4F3, Q08477); Leukotriene-B(4) omega-hydroxylase 1 (CYP4F2, P78329); Leukotriene A-4 hydrolase (LTA4H, P09960); Prostamide/prostaglandin F synthase (PRXL2B, Q8TBF2); Arachidonate 15-lipoxygenase (ALOX15, P16050); Arachidonate 12-lipoxygenase, 12S-type (ALOX12, P18054); Arachidonate 15-lipoxygenase B (ALOX15B, O15296); Prostaglandin G/H synthase 1 (PTGS1, P23219); Prostaglandin G/H synthase 2 (PTGS2, P35354); Arachidonate 5-lipoxygenase (ALOX5, P09917); Arachidonate 12-lipoxygenase, 12R-type (ALOX12B, O75342)

## Metabolites
11,12,15-THETA; 11,12-DiHETrE; 11,12-Epoxyeicosatrienoic acid; 11,14,15-THETA; 11-Dehydro-thromboxane B2; 11-Epi-PGF2a; 11H-14,15-EETA; 12(R)-HETE; 12(R)-HPETE; 12(S)-HETE; 12(S)-HPETE; 12-KETE; 12-Keto-leukotriene B4; 14,15-DiHETrE; 14,15-Epoxy-5,8,11-eicosatrienoic acid; 15(S)-HETE; 15(S)-HPETE; 15-Deoxy-d-12,14-PGJ2; 15H-11,12-EETA; 16(R)-HETE; 19(S)-HETE; 2,3-Dinor-8iso prostaglandin F1α; 2,3-Dinor-8iso prostaglandin F2α; 20-Carboxy-leukotriene B4; 20-Hydroxy-leukotriene B4; 20-Hydroxyeicosatetraenoic acid; 5,6-DHET; 5,6-Epoxy-8,11,14-eicosatrienoic acid; 5,6-Epoxytetraene; 5-HETE; 5-HPETE; 5-KETE; 6-Keto-prostaglandin F1a; 6-Ketoprostaglandin E1; 8(S)-HPETE; 8,9-DiHETrE; 8,9-Epoxyeicosatrienoic acid; 8-HETE; 8-Isoprostane; Arachidonic acid; Glutathione; L-Glutamic acid; Leukotriene A4; Leukotriene B4; Leukotriene C4; Leukotriene D4; LysoPC(14:0/0:0); NADP; NADPH; Naproxen; Oxidized glutathione; Oxygen; PC(14:0/20:4(5Z,8Z,11Z,14Z)); Prostaglandin A2; Prostaglandin B2; Prostaglandin D2; Prostaglandin E2; Prostaglandin F2a; Prostaglandin G2; Prostaglandin H2; Prostaglandin I2; Prostaglandin J2; Prostaglandin-c2; Thromboxane A2; Thromboxane B2; Water; δ-12-Prostaglandin J2

## References
PMID 24175972, PMID 11566042, PMID 11028250, PMID 28620994, PMID 9113437, PMID 11755111, PMID 2512924, PMID 1907252, PMID 1734857, PMID 8181472, PMID 8473346, PMID 1380156, PMID 10492403, PMID 10860554, PMID 10833273, PMID 3654641, PMID 2821541, PMID 7628486, PMID 8052639, PMID 7937884, PMID 8626689, PMID 2904146